# Gfra2
Organism: Mus musculus
Protein name: GDNF family receptor alpha-2

Ligands in cell-cell communication lists:
Gdnf (Glial cell line-derived neurotrophic factor): listed by Baccin 2020, Cain 2020, CellTalkDB, ConnectomeDB2025, Ding 2016, NicheNet v1, OmniPath ligrecextra, Skelly 2018, Yuzwa 2016; inferred from the human pair; stimulation; GrowthFactor; secreted ligand; curators' verdict: not expressed; PMID 9407096, 9182803, 10829012, 9192898
Nrtn (Neurturin): listed by Baccin 2020, Cain 2020, CellTalkDB, ConnectomeDB2025, Ding 2016, NicheNet v1, OmniPath ligrecextra, Skelly 2018, Yuzwa 2016; inferred from the human pair; stimulation; GrowthFactor; secreted ligand; curators' verdict: correct; PMID 9407096, 10829012, 9182803, 9883723, 31392261, 31535977, 9192898, 29414779, 11544105
Artn (Artemin): listed by CellTalkDB, LIANA mouse consensus, NicheNet v1, OmniPath ligrecextra; predicted; PMID 10712625, 32196115, 9883723
Pspn (Persephin): listed by LIANA mouse consensus, NicheNet v1; predicted
A1L3Q1: listed by OmniPath ligrecextra; PMID 32196115
Pik3cb (Phosphatidylinositol 4,5-bisphosphate 3-kinase catalytic subunit beta isoform): listed by NicheNet v1; predicted
Ret (Proto-oncogene tyrosine-protein kinase receptor Ret): listed by NicheNet v1; predicted